Oxaliplatin resistance in pancreatic cancer cells
SILAC-Based Quantitative Proteomic Analysis of Oxaliplatin-Resistant Pancreatic Cancer Cells. Young Eun Kim, et al. Cancers (Basel). 2021 Feb;13(4):724. PMC7916634, F8

Schematic model of oxaliplatin resistance in pancreatic cancer cells. High expression of MARCKS induced activation of Akt signaling. High level of WLS induced β-catenin pathway by Wnt secretion. The crosstalk of MARCKS and WLS affected increased chemoresistance to oxaliplatin in the pancreatic cancer cell.

Candidate Homo sapiens genes, from OCR of the figure and alias matching: MARCKS, WNT1, WNT2, WNT2B, WNT3, WNT3A, WNT4, WNT6, WNT7A, WNT7B, WNT8A, WNT8B, WNT9A, WNT9B, WNT10A, WNT10B, WNT11, WNT16, WNT5A, WNT5B, AKT1, AKT2, AKT3, CTNNB1
